diacylglycerol biosynthesis (PUFA enrichment in oilseed) (MetaCyc pathway)

1 reaction in ModelSEED biochemistry, ordered through shared intermediates.

1. CDPcholine + 1,2-dipalmitoylglycerol <=> CMP + H+ + 1,2-dihexadecanoyl-sn-glycero-3-phosphocholine
  phosphocholine diacylglyceroltransferase, rxn37255; EC 2.7.8.2

Classes: Choline Biosynthesis; Phosphatidylcholine Biosynthesis; Amine and Polyamine Biosynthesis; Phospholipid Biosynthesis; Fatty Acid and Lipid Degradation; Fatty Acid and Lipid Biosynthesis; Degradation/Utilization/Assimilation

Contained in: choline biosynthesis III; phosphatidylcholine resynthesis via glycerophosphocholine; phosphatidylcholine biosynthesis I; phosphatidylcholine biosynthesis II; superpathway of choline biosynthesis; superpathway of phosphatidylcholine biosynthesis; superpathway of phospholipid biosynthesis II (plants)